Organism: Homo sapiens
EC: 6.4.1.3

Reactions catalysed:
Propionyl-CoA + Adenosine triphosphate + Hydrogen carbonate => S-Methylmalonyl-CoA + Adenosine diphosphate + Phosphate
Propionyl-CoA => S-Methylmalonyl-CoA

Enzyme or complex: Propionyl-CoA carboxylase beta chain, mitochondrial (PCCB, UniProt P05166)